# Moderate conductance mechanosensitive channel YbiO (ybiO, b0808, UniProt P75783)

Organism: Escherichia coli K-12 MG1655
General function: transmembrane transport
Specific function: Mechanosensitive channel that protects cells against hypoosmotic stress when highly overexpressed.

## Gene Ontology
Function: integral component of membrane; ion transport; plasma membrane; transmembrane transport